# proteasome ATPase
EC 5.6.1.5
Class: Isomerases > Isomerases altering macromolecular conformation > Enzymes altering polypeptide conformation or assembly
Systematic name: ATP phosphohydrolase (polypeptide-degrading)

Reaction
ATP + H2O + polypeptide = ADP + phosphate + unfolded polypeptide

Substrates
ATP; H2O; polypeptide

Products
ADP; phosphate; unfolded polypeptide

Comment
Belongs to the AAA-type superfamily and, like EC 5.6.1.4 (minus-end-directed kinesin ATPase), is involved in channel gating and polypeptide unfolding before proteolysis in the proteasome. Six ATPase subunits are present in the regulatory particle (RP) of 26S proteasome.

History
EC 5.6.1.5 created 2000 as 3.6.4.8, transferred 2018 to EC 5.6.1.5

References
Rivett AJ et al. Regulation of proteasome structure and function. Mol Biol Rep 24:99-102 (1997) PMID:9228289
Mason GG et al. Phosphorylation of ATPase subunits of the 26S proteasome. FEBS Lett 430:269-74 (1998) PMID:9688553
